Siglece: innate immunity interactions
Curated in InnateDB. Organism: Mus musculus.

PTPN11 interacts with Siglece (physical association). anti tag coimmunoprecipitation, monocyte, histiocytic lymphoma cell, PMID 11278955; anti tag coimmunoprecipitation, epithelial cell, embryonic kidney cell line, PMID 11171044; affinity chromatography technology, PMID 11171044
PTPN6 interacts with Siglece (physical association). anti tag coimmunoprecipitation, monocyte, histiocytic lymphoma cell, PMID 11278955; two hybrid, PMID 11171044; anti bait coimmunoprecipitation, epithelial cell, embryonic kidney cell line, PMID 11171044; affinity chromatography technology, PMID 11171044
Siglece physically associates with Siglece (physical association). comigration in non denaturing gel electrophoresis, epithelial cell, embryonic kidney cell line, PMID 11171044; affinity chromatography technology, PMID 11171044